Transcriptomic Analysis of Insulin-Sensitive Tissues from Anti-Diabetic Drug Treated ZDF Rats, a T2DM Animal Model
Transcriptomic Analysis of Insulin-Sensitive Tissues from Anti-Diabetic Drug Treated ZDF Rats, a T2DM Animal Model. Yo Na Kim, et al. PLoS One. 2013;8(7):e69624. PMC3724940, F5

The color of the pie chart in the node illustrates the proportion of treatment condition and the angle size is the observed frequency of differentially expressed genes (DEGs) for specific drugs in the four tissues. Border color indicates expression patterns. Node shape is tissue type. Enriched pathway: (A) oxidative phosphorylation, (B) chemokine signaling pathway, (C) systemic lupus erythematosus.

Text mining of the figure suggests these Homo sapiens genes: ETFDH, CLIC4, COX6A2, COX5A, COX8A, NDUFS6, UQCRH, NDUFS3, COX5B, NDUFS7, NDUFS8, CYC1, UQCRQ, COX6A1, NDUFAB1, COX7A2, IDH3B, NDUFB8, MRPL34, MRPS12, NDUFA13, NDUFB6, HADHB, NDUFB2, NDUFB7, CHCHD2, FABP3, HADHA, NDUFA8, CHCHD10, FUNDC2, CHCHD6, CHCHD4, ACTR8, ENY2, CCL19, VPS72, SOX6, CXCL13, CXCL12, IPO5
Text mining of the figure suggests these Mus musculus genes: Etfdh, Clic4, Cox6a2, Cox5a, Cox8a, Ndufs6, Uqcrh, Ndufs3, Cox5b, Ndufs7, Ndufs8, Cyc1, Uqcrq, Cox6a1, Ndufab1, Cox7a2, Idh3b, Ndufb8, Mrpl34, Mrps12, Ndufa13, Ndufb6, Hadhb, Ndufb2, Ndufb7, Chchd2, Fabp3, Hadha, Ndufa8, Chchd10, Fundc2, Chchd6, Chchd4, Actr8, Eny2, Ccl19, Vps72, Sox6, Cxcl13, Cxcl12, Ipo5
